ARFGAP2 has GTPase activating activity for ARF1 during COPI vesicle formation (Human).
GO-CAM causal activity model. Organism: Homo sapiens.

Steps, upstream to downstream:
1. GTPase activator activity, enabled by ARFGAP2 [sequence similarity: GO_REF:0000024]
   input: ARF1 [GO_REF:0000024]
   occurs in: Golgi membrane [PMID 20858901]
   part of: retrograde vesicle-mediated transport, Golgi to endoplasmic reticulum [PMID 20858901]
   directly positively regulates (+) step 2 (ARF1 G protein activity) [sequence similarity: GO_REF:0000024]
2. G protein activity, enabled by ARF1 [direct assay: PMID 8253837]
   occurs in: Golgi membrane [PMID 17555535]
   part of: COPI-coated vesicle budding (part of retrograde vesicle-mediated transport, Golgi to endoplasmic reticulum) [PMID 8253837]
   directly positively regulates (+) step 3 (COPI vesicle coat protein carrier activity) [direct assay: PMID 8253837]
3. protein carrier activity, enabled by COPI vesicle coat [direct assay: PMID 26160949]
   occurs in: endoplasmic reticulum membrane [PMID 26160949]
   part of: retrograde vesicle-mediated transport, Golgi to endoplasmic reticulum [PMID 26160949]

Gene products: ARF1, ARFGAP2